Kinase: Prkcg (protein kinase C, gamma)
Species: Rattus norvegicus
Database: PhosphoSitePlus kinase-substrate dataset
Notation: residue and position, then seven residues on each side, with modifiable residues in lower case

Substrates (11):
- Hnf4a (hepatocyte nuclear factor 4, alpha): S87 CKGFFRRsVRKNHMY in zf-C4 (in vitro, human kinase)
- Slc38a3 (solute carrier family 38, member 3): S52 KGFLQQSsSKEPHFT (in vitro, human kinase)
- Gja1 (gap junction protein, alpha 1): S368 QRPssRAssRAssRP (in vitro, human kinase)
- Pebp1 (phosphatidylethanolamine binding protein 1): S153 RGkFkVEsFRKKYHL in PBP (in vitro, mouse kinase)
- Kcnc1 (potassium voltage-gated channel subfamily C member 1): S503 LEINRADsKLNGEVA (in vivo)
- Gria4 (glutamate ionotropic receptor AMPA type subunit 4): S862 TRNKARLsITGSVGE (in vitro); S862 TRNKARLsITGSVGE (in vivo, human kinase)
- Dgkg (diacylglycerol kinase, gamma): S779 PQKSsFFsLRRKSRS (in vitro); S776 MGPPQKSsFFsLRRK (in vitro)
- Grin1 (glutamate ionotropic receptor NMDA type subunit 1): S890 ITSTLAssFKRRRss (in vivo)
- Stk17b (serine/threonine kinase 17b): S350 PEDDSLLsKRFRFDD (in vivo and in vitro, human kinase)
- Hmga1 (high mobility group AT-hook 1): S44 PGTALVGsQKEPSEV (in vitro, human kinase); S64 PRGRPKGsKNKGTAK (in vitro, human kinase)
- Grm5 (glutamate metabotropic receptor 5): S839 VRSAFTTstVVRMHV (in vitro, human kinase)
